# beta-1,4-galactosyltransferase 4
KEGG ortholog K07969
Symbol: B4GALT4
EC: 2.4.1.90, 2.4.1.275, 2.4.1.-

## Reactions catalysed
  UDP-D-galactose + Lc3Cer <=> UDP + Paragloboside (R05977)
  UDP-D-galactose + nLc5Cer <=> UDP + nLc6Cer (R06033)
  UDP-D-galactose + G00025 <=> UDP + G11136 (R07617)
  UDP-alpha-D-galactose + N-Acetyl-beta-D-glucosaminyl-(1->3)-beta-D-galactosyl-(1->4)-beta-D-glucosyl-(1<->1)-ceramide <=> UDP + beta-D-Galactosyl-(1->4)-N-acetyl-beta-D-glucosaminyl-(1->3)-beta-D-galactosyl-(1->4)-beta-D-glucosyl-(1<->1)-ceramide (R09755)

## Pathways
  Glycosaminoglycan biosynthesis - keratan sulfate (map00533)
  Glycosphingolipid biosynthesis - lacto and neolacto series (map00601)
  Metabolic pathways (map01100)

## Modules
  Glycosphingolipid biosynthesis, neolacto-series, LacCer => nLc4Cer (M00071)

## Functional classification
  KEGG Orthology (KO) > Brite Hierarchies > Protein families: metabolism > Glycosyltransferases
  Enzymes > 2. Transferases > 2.4  Glycosyltransferases > 2.4.1  Hexosyltransferases > 2.4.1.90  N-acetyllactosamine synthase
  Enzymes > 2. Transferases > 2.4  Glycosyltransferases > 2.4.1  Hexosyltransferases > 2.4.1.275  neolactotriaosylceramide beta-1,4-galactosyltransferase
  Glycosyltransferases > Glycan extension > Type 2 chain/Poly-N-acetyllactosamine
  Glycosyltransferase reactions [br08203.html] > Galactosyltransferase reactions

## Genes in model organisms
  Homo sapiens (human): B4GALT4
  Mus musculus (house mouse): B4galt4
  Rattus norvegicus (rat): B4galt4
  Danio rerio (zebrafish): b4galt4

## Cross-references
  GO: 0003945
  CAZy: GT7

## References
  Schwientek T et al. Cloning of a novel member of the UDP-galactose:beta-N-acetylglucosamine beta1,4-galactosyltransferase family, beta4Gal-T4, involved in glycosphingolipid biosynthesis. J Biol Chem 273:29331-40 (1998) PMID:9792633
